# Egfr (epidermal growth factor receptor)

Organism: Mus musculus
Source: PhosphoSitePlus kinase-substrate dataset
Notation: residue and position, then seven residues on each side, with modifiable residues in lower case

Substrates (11):
- Fus (fused in sarcoma): Y6 __MASNDyTQQATQS (in vivo); Y297 TIESVADyFKQIGII in RRM_1 (in vivo)
- Gab1 (growth factor receptor bound protein 2-associated protein 1): Y448 GEELDENyVPMNPNs (in vitro); Y407 DASsQDCyDIPRtFP (in vitro); Y590 SHDSEENyVPMNPNL (in vitro); Y628 KGDKQVEyLDLDLDs (in vitro); Y473 EPIQEPNyVPMtPGT (in vitro); Y660 MADERVDyVVVDQQK (in vitro); Y373 ASDtDSSyCIPPPAG (in vitro); Y285 TEADGELyTFNTPSG (in vitro); Y307 MRHVsISyDIPPtPG (in vitro)
- Arhgap35 (Rho GTPase activating protein 35): Y1105 RNEEENIysVPHDST in RhoGAP_pG1_pG2 (in vivo, human kinase)
- Glud1 (glutamate dehydrogenase 1): Y135 sWEVIEGyRAQHSQH in ELFV_dehydrog_N (in vivo and in vitro, human kinase)
- Actn4 (actinin alpha 4): Y4 ____MVDyHAANQAY (in vivo, human kinase); Y32 GGGSMGDyMAQEDDW (in vivo, human kinase)
- Pld2 (phospholipase D2): Y11 TQKNLFPyGDyLNSS (in vivo)
- Egfr (epidermal growth factor receptor): Y1197 PTAENAEyLRVAPPS (in vivo); Y1069 EDAFLQRyssDPtGA (in vitro)
- Pip5k1c (phosphatidylinositol-4-phosphate 5-kinase, type 1 gamma): Y634 DAPSTDIyFPTDERS (in vitro); Y634 DAPSTDIyFPTDERS (in vivo, human kinase)
- Eps15 (EGFR pathway substrate 15): Y850 NFANFSAyPsEEDMI (in vitro); Y850 NFANFSAyPsEEDMI (in vivo, human kinase)
- Prkaca (protein kinase, cAMP dependent, catalytic, alpha): Y331 DTSNFDDyEEEEIRV (in vitro)
- Znrf1 (zinc and ring finger 1): Y103 TyAHGNGyQETGGGH (in vivo); Y103 TyAHGNGyQETGGGH (in vitro, human kinase)
